EC 2.4.2.8: hypoxanthine phosphoribosyltransferase (BRENDA) (part 13 of 13)

Names used:
- cf. EC 2.4.2.22; Plasmodium falciparum [Mbewe 2007, Keough 2018, Ducati 2017, Opoku 2019, Roy 2016]
- cf. EC 2.7.4.3; Zobellia galactanivorans [Acosta 2020]
- see also EC 2.4.2.22; Plasmodium falciparum [Spacek 2017]
- 6-oxo PRTase; Saccharolobus solfataricus [Hansen 2014]
- 6-oxopurine phosphoribosyltransferase; Pyrococcus horikoshii, Trypanosoma brucei brucei [de Souza Dantas 2008, Teran 2016]
- 6-oxopurine PRTase; Saccharolobus solfataricus [Hansen 2014]
- Cthe_2254; Acetivibrio thermocellus [Argyros 2011]
- EcHPRT; Escherichia coli [Eng 2016]
- GPRT (phosphoribosyltransferases for hypoxanthine and guanine are separate enzymes); Salmonella enterica subsp. enterica serovar Typhimurium, Escherichia coli [Hochstadt 1978]
- gpT-2; Saccharolobus solfataricus [Hansen 2014]
- guanine PRTase; Methanococcus voltae [Bowen 1996]
- HG[X]PRT; Plasmodium falciparum [Keough 2018]
- HGPRT; Caldanaerobacter subterraneus subsp. tengcongensis, Plasmodium falciparum, Homo sapiens, Mycobacterium tuberculosis, Sus scrofa, Lontra longicaudis, Mirounga angustirostris, Legionella pneumophila, Tursiops truncatus, Mycolicibacterium smegmatis, Schistosoma mansoni, Trypanosoma brucei brucei [You 2003, Raman 2004, Raman 2005, Chen 2005, Keough 2005, Chen 2003, Kalra 2007, Deng 2010, Biazus 2009, Gayathri 2008, Mastrangelo 2012, Karnawat 2015, Barjau Perez-Milicua 2015, Patel 2013, Zhang 2016, Naesens 2013, Patta 2015, Lopez-Cruz 2016, Knejzlik 2020, Spacek 2017, Romanello 2019, Nguyen 2020, Teran 2016, Zhang 2023]
- HGPRT-1; Schistosoma mansoni [Romanello 2019]
- HGPRTase; Thermus thermophilus, Trypanosoma cruzi [Kanagawa 2010, Valsecchi 2016]
- HGXPRT; Plasmodium falciparum, Pyrococcus horikoshii, Homo sapiens [Mbewe 2007, de Souza Dantas 2008, Keough 2009, Hazleton 2012, Clinch 2013, Roy 2015a, Roy 2015b, Ducati 2017, Opoku 2019, Roy 2016, Zhang 2023]
- HGXPRTase; Saccharolobus solfataricus [Hansen 2014]
- HPRT; Trypanosoma cruzi, Homo sapiens, Pyrococcus horikoshii, Cricetulus griseus, Mus musculus, Rattus norvegicus [Medrano 2003, Butterworth 2004, Wenck 2004, Zheng 2006, Allegretta 2005, Wu 2007, Kumar 2006, de Souza Dantas 2008, Kinashi 2009, Ea 2009, Havla 2009, Ceballos-Picot 2009, Bertelli 2009, Guibinga 2010, Yamada 2008, Canyuk 2008, Baranowska-Bosiacka 2009, Mastrangelo 2012, Kang 2013, Townsend 2018]
- HPRT (phosphoribosyltransferases for hypoxanthine and guanine are separate enzymes); Salmonella enterica subsp. enterica serovar Typhimurium, Escherichia coli [Hochstadt 1978]
- HPRT1; Mus musculus, Homo sapiens [Keebaugh 2007, Nguyen 2020]
- HPRTJerusalem; Homo sapiens [Zoref-Shani 2003]
- HPT; Mycolicibacterium smegmatis [Knejzlik 2020]
- HXGPRT; Toxoplasma gondii [Chaudhary 2005]
- hypoxanthine guanine phosphoribosyltransferase; Plasmodium falciparum, Homo sapiens, Mus musculus [Raman 2004, Raman 2005, Ea 2009, Yamada 2008, Gayathri 2008, Naesens 2013, Kang 2013, Townsend 2018]
- hypoxanthine guanine xanthine phosphoribosyltransferase; Plasmodium falciparum [Mbewe 2007, Roy 2015b, Roy 2016]
- hypoxanthine phosphoribosyl transferase; Trypanosoma cruzi [Valsecchi 2016]
- hypoxanthine phosphoribosyltransferase; Acetivibrio thermocellus [Argyros 2011]
- hypoxanthine phosphoribosyltransferase 1; Homo sapiens [Nguyen 2020]
- hypoxanthine PRTase; Methanococcus voltae [Bowen 1996]
- hypoxanthine-guanine phosphoribosyl transferase; Homo sapiens, Tursiops truncatus [Zheng 2006, Lopez-Cruz 2016]
- hypoxanthine-guanine phosphoribosyltransferase; Caldanaerobacter subterraneus subsp. tengcongensis, Homo sapiens, Pyrococcus horikoshii, Plasmodium falciparum, Mycobacterium tuberculosis, Sus scrofa, Lontra longicaudis, Mirounga angustirostris, Legionella pneumophila, Mycolicibacterium smegmatis, Schistosoma mansoni, Trypanosoma brucei brucei [You 2003, Chen 2005, Keough 2005, Zoref-Shani 2003, Chen 2003, Allegretta 2005, Kalra 2007, Wu 2007, Larovere 2007, Kumar 2006, de Souza Dantas 2008, Deng 2010, Havla 2009, Ceballos-Picot 2009, Keough 2009, Guibinga 2010, Biazus 2009, Karnawat 2015, Barjau Perez-Milicua 2015, Patel 2013, Zhang 2016, Patta 2015, Keough 2018, Eng 2017, Knejzlik 2020]
- hypoxanthine-guanine phosphoribosyltransferase; further papers [Spacek 2017, Romanello 2019, Nguyen 2020, Teran 2016, Zhang 2023]
- hypoxanthine-guanine phosphoribosyltransferase/adenylate kinase; Zobellia galactanivorans [Acosta 2020]
- hypoxanthine-guanine-(xanthine) phosphoribosyltransferase; Plasmodium falciparum [Spacek 2017]
- hypoxanthine-guanine-[xanthine]-phosphoribosyltransferase; Plasmodium falciparum [Keough 2018]
- hypoxanthine-guanine-xanthine phosphoribosyltransferase; Pyrococcus horikoshii, Plasmodium falciparum, Homo sapiens [de Souza Dantas 2008, Keough 2009, Clinch 2013, Roy 2015a, Ducati 2017, Opoku 2019, Zhang 2023]
- hypoxanthine-xanthine-guanine phosphoribosyltransferase; Toxoplasma gondii [Chaudhary 2005]
- inosine monophosphate:pyrophosphate phosphoribosyltransferase; Trypanosoma cruzi [Medrano 2003]
- MSMEG_6110 (locus name); Mycolicibacterium smegmatis [Knejzlik 2020]
- MtHGPRT; Mycobacterium tuberculosis [Eng 2017]
- Pf HGXPRT; Plasmodium falciparum [Spacek 2017]
- PF3D7_1012400; Plasmodium falciparum [Opoku 2019]
- PF3D7_1012400 (locus name); Plasmodium falciparum [Ducati 2017]
- PfHGXPRT; Plasmodium falciparum [Opoku 2019]
- PhHGXPRT (Pyrococcus horikoshii HGXPRT); Pyrococcus horikoshii [de Souza Dantas 2008]
- PhPRT; Pyrococcus horikoshii [de Souza Dantas 2008]
- plasma hypoxanthine-guanine phosphoribosyl transferase; Homo sapiens, Tursiops truncatus [Lopez-Cruz 2016]
- PRT; Trypanosoma brucei brucei [Teran 2016]
- PvHGPRT; Homo sapiens, Plasmodium falciparum [Keough 2018]
- SmHGPRT1; Schistosoma mansoni [Romanello 2019]
- SSO2424; Saccharolobus solfataricus [Hansen 2014]
- Tb927.10.1400 (locus name); Trypanosoma brucei brucei [Teran 2016]
- TcHPRT; Trypanosoma cruzi [Valsecchi 2016]
- TT_C1766; Thermus thermophilus [Fateev 2018]
- TthHPRT; Thermus thermophilus [Fateev 2018]
- ZgHGPRT/AMPK; Zobellia galactanivorans [Acosta 2020]

kcat/KM Value [1/(mM*s)]:
- 1.1 (at pH 7.4, temperature not specified in the publication); Homo sapiens [Zhang 2023]
- 1000 (at pH 7.4, temperature not specified in the publication); Plasmodium falciparum [Zhang 2023]
- 1500 (at pH 7.4, temperature not specified in the publication); Homo sapiens [Zhang 2023]
- 17 (at pH 7.4, temperature not specified in the publication); Plasmodium falciparum [Zhang 2023]
- 2000 (at pH 7.4, temperature not specified in the publication); Homo sapiens [Zhang 2023]
- 20000 (at pH 7.4, temperature not specified in the publication); Plasmodium falciparum [Zhang 2023]
- 3 (at pH 7.4, temperature not specified in the publication); Homo sapiens [Zhang 2023]
- 370 (at pH 7.4, temperature not specified in the publication); Plasmodium falciparum [Zhang 2023]
- 400 (at pH 7.4, temperature not specified in the publication); Plasmodium falciparum [Zhang 2023]
- 4300 (at pH 7.4, temperature not specified in the publication); Plasmodium falciparum, Homo sapiens [Zhang 2023]
- 5 (at pH 7.4, temperature not specified in the publication); Plasmodium falciparum, Homo sapiens [Zhang 2023]
- 5100 (at pH 7.4, temperature not specified in the publication); Homo sapiens [Zhang 2023]
- 60 (at pH 7.4, temperature not specified in the publication); Plasmodium falciparum [Zhang 2023]
- 7 (at pH 7.4, temperature not specified in the publication); Plasmodium falciparum [Zhang 2023]
- 800 (at pH 7.4, temperature not specified in the publication); Plasmodium falciparum [Zhang 2023]

References:
[Hochstadt 1978] Hochstadt, J. Hypoxanthine phosphoribosyltransferase and guanine phosphoribosyltransferase from enteric bacteria (1978), Methods Enzymol., 51, 549-558.
[You 2003] You, D.; Chen, Q.; Liang, Y.; An, J.; Li, R.; Gu, X.; Luo, M.; Su, X.D. Protein preparation, crystallization and preliminary X-ray crystallographic studies of a thermostable hypoxanthine-guanine phosphoribosyltransferase from Thermoanaerobacter tengcongensis (2003), Acta Crystallogr. Sect. D, 59, 1863-1865.
[Raman 2004] Raman, J.; Sumathy, K.; Anand, R.P.; Balaram, H. A non-active site mutation in human hypoxanthine guanine phosphoribosyltransferase expands substrate specificity (2004), Arch. Biochem. Biophys., 427, 116-122.
[Medrano 2003] Medrano, F.J.; Wenck, M.A.; Eakin, A.E.; Craig, S.P., 3rd Functional roles for amino acids in active site loop II of a hypoxanthine phosphoribosyltransferase (2003), Biochim. Biophys. Acta, 1650, 105-116.
[Butterworth 2004] Butterworth, A.C.; Medrano, F.J.; Eakin, A.E.; Craig, S.P., 3rd Saturation mutagenesis, complement selection, and steady-state kinetic studies illuminate the roles of invariant residues in active site loop I of the hypoxanthine phosphoribosyltransferase from Trypanosoma cruzi (2004), Biochim. Biophys. Acta, 1699, 87-94.
[Wenck 2004] Wenck, M.A.; Medrano, F.J.; Eakin, A.E.; Craig, S.P. Steady-state kinetics of the hypoxanthine phosphoribosyltransferase from Trypanosoma cruzi (2004), Biochim. Biophys. Acta, 1700, 11-18.
[Raman 2005] Raman, J.; Ashok, C.S.; Subbayya, S.I.; Anand, R.P.; Selvi, S.T.; Balaram, H. Plasmodium falciparum hypoxanthine guanine phosphoribosyltransferase. Stability studies on the product-activated enzyme (2005), FEBS J., 272, 1900-1911.
[Chen 2005] Chen, Q.; Liang, Y.; Su, X.; Gu, X.; Zheng, X.; Luo, M. Alternative IMP binding in feedback inhibition of hypoxanthine-guanine phosphoribosyltransferase from Thermoanaerobacter tengcongensis (2005), J. Mol. Biol., 348, 1199-1210.
[Keough 2005] Keough, D.T.; Brereton, I.M.; de Jersey, J.; Guddat, L.W. The crystal structure of free human hypoxanthine-guanine phosphoribosyltransferase reveals extensive conformational plasticity throughout the catalytic cycle (2005), J. Mol. Biol., 351, 170-181.
[Zoref-Shani 2003] Zoref-Shani, E.; Bromberg, Y.; Hirsch, J.; Feinstein, S.; Frishberg, Y.; Sperling, O. A novel point mutation (I137T) in the conserved 5-phosphoribosyl-1-pyrophosphate binding motif of hypoxanthine-guanine phosphoribosyltransferase (HPRTJerusalem) in a variant of Lesch-Nyhan syndrome (2003), Mol. Genet. Metab., 78, 158-161.
[Chen 2003] Chen, Q.; You, D.; Hu, M.; Gu, X.; Luo, M.; Lu, S. Cloning, purification, and characterization of thermostable hypoxanthine-guanine phosphoribosyltransferase from Thermoanaerobacter tengcongensis (2003), Protein Expr. Purif., 32, 239-245.
[Zheng 2006] Zheng, K.C.; Yalowich, J.C.; Kagan, V.E.; Keohavong, P. Increased mutant frequencies in the HPRT gene locus of leukemia HL-60 cells treated with succinylacetone (2006), Cell Biol. Toxicol., 22, 361-370.
[Allegretta 2005] Allegretta, M.; Ardell, S.K.; Sullivan, L.M.; Jacobson, S.; Mortreux, F.; Wattel, E.; Albertini, R.J. HPRT mutations, TCR gene rearrangements, and HTLV-1 integration sites define in vivo T-cell clonal lineages (2005), Environ. Mol. Mutagen., 45, 326-337.
[Chaudhary 2005] Chaudhary, K.; Donald, R.G.; Nishi, M.; Carter, D.; Ullman, B.; Roos, D.S. Differential localization of alternatively spliced hypoxanthine-xanthine-guanine phosphoribosyltransferase isoforms in Toxoplasma gondii (2005), J. Biol. Chem., 280, 22053-22059.
[Kalra 2007] Kalra, S.; Paul, M.K.; Balaram, H.; Mukhopadhyay, A.K. Application of HPLC to study the kinetics of a branched bi-enzyme system consisting of hypoxanthine-guanine phosphoribosyltransferase and xanthine oxidase - an important biochemical system to evaluate the efficiency of the anticancer drug 6-mercaptopurine (2007), J. Chromatogr. B, 850, 7-14.
[Wu 2007] Wu, C.H.; Lai, H.M.; Yang, M.C.; Liaw, C.C.; Chang, S.J.; Ko, Y.C.; Chen, C.J. Identification of a new single-nucleotide mutation on the hypoxanthine-guanine phosphoribosyltransferase gene from 983 cases with gout in Taiwan (2007), J. Rheumatol., 34, 794-797.
[Larovere 2007] Larovere, L.E.; ONeill, J.P.; Randall, M.; Fairbanks, L.D.; Guelbert, N.; Czornyj, L.; de Kremer, R.D. Hypoxanthine-guanine phosphoribosyltransferase deficiency: biochemical and molecular findings in six Argentine patients (2007), Nucleosides Nucleotides Nucleic Acids, 26, 255-258.
[Mbewe 2007] Mbewe, B.; Chibale, K.; McIntosh, D.B. Purification of human malaria parasite hypoxanthine guanine xanthine phosphoribosyltransferase (HGXPRT) using immobilized Reactive Red 120 (2007), Protein Expr. Purif., 52, 153-158.
[Kumar 2006] Kumar, P.R.; Mohankumar, M.N.; Hamza, V.Z.; Jeevanram, R.K. Dose-rate effect on the induction of HPRT mutants in human G0 lymphocytes exposed in vitro to gamma radiation (2006), Radiat. Res., 165, 43-50.
[de Souza Dantas 2008] de Souza Dantas, D.; Ramos Dos Santos, C.; Guimaraes Pereira, G.A.; Medrano, F.J. Biochemical and structural characterization of the hypoxanthine-guanine-xanthine phosphoribosyltransferase from Pyrococcus horikoshii (2008), Biochim. Biophys. Acta, 1784, 953-960.
[Keebaugh 2007] Keebaugh, A.C.; Sullivan, R.T.; Thomas, J.W. Gene duplication and inactivation in the HPRT gene family (2007), Genomics, 89, 134-142.
[Kinashi 2009] Kinashi, Y.; Suzuki, M.; Masunaga, S.; Ono, K. Bystander effect-induced mutagenicity in HPRT locus of CHO cells following BNCT neutron irradiation: characteristics of point mutations by sequence analysis (2009), Appl. Radiat. Isot., 67, S325-S327.
[Ea 2009] Ea, H.K.; Bardin, T.; Jinnah, H.A.; Aral, B.; Liote, F.; Ceballos-Picot, I. Severe gouty arthritis and mild neurologic symptoms due to F199C, a newly identified variant of the hypoxanthine guanine phosphoribosyltransferase (2009), Arthritis Rheum., 60, 2201-2204.
[Deng 2010] Deng, H.; Callender, R.; Schramm, V.L.; Grubmeyer, C. Pyrophosphate activation in hypoxanthine-guanine phosphoribosyltransferase with transition state analogue (2010), Biochemistry, 49, 2705-2714.
[Havla 2009] Havla, J.B.; Hill, C.E.; Abdel-Rahman, S.Z.; Richter, E. Evaluation of the mutagenic effects of myosmine in human lymphocytes using the HPRT gene mutation assay (2009), Food Chem. Toxicol., 47, 237-241.
[Ceballos-Picot 2009] Ceballos-Picot, I.; Mockel, L.; Potier, M.C.; Dauphinot, L.; Shirley, T.L.; Torero-Ibad, R.; Fuchs, J.; Jinnah, H.A. Hypoxanthine-guanine phosphoribosyl transferase regulates early developmental programming of dopamine neurons: implications for Lesch-Nyhan disease pathogenesis (2009), Hum. Mol. Genet., 18, 2317-2327.
[Bertelli 2009] Bertelli, M.; Alushi, B.; Veicsteinas, A.; Jinnah, H.A.; Micheli, V. Gene expression and mRNA editing of serotonin receptor 2C in brains of HPRT gene knock-out mice, an animal model of Lesch-Nyhan disease (2009), J. Clin. Neurosci., 16, 1061-1063.
[Keough 2009] Keough, D.T.; Hockova, D.; Holy, A.; Naesens, L.M.; Skinner-Adams, T.S.; Jersey, J.; Guddat, L.W. Inhibition of hypoxanthine-guanine phosphoribosyltransferase by acyclic nucleoside phosphonates: a new class of antimalarial therapeutics (2009), J. Med. Chem., 52, 4391-4399.
[Guibinga 2010] Guibinga, G.H.; Hsu, S.; Friedmann, T. Deficiency of the housekeeping gene hypoxanthine-guanine phosphoribosyltransferase (HPRT) dysregulates neurogenesis (2010), Mol. Ther., 18, 54-62.
[Yamada 2008] Yamada, Y.; Nomura, N.; Yamada, K.; Wakamatsu, N.; Kaneko, K.; Fujimori, S. Molecular analysis of hypoxanthine guanine phosphoribosyltransferase (HPRT) deficiencies: novel mutations and the spectrum of Japanese mutations (2008), Nucleosides Nucleotides Nucleic Acids, 27, 570-574.
[Canyuk 2008] Canyuk, B.; E-Wan, A.; Keawwijit, W.; Nualnoi, T.; Sirisatean, L.; Tansakul, P.; Tanthana, C. The role for glutamic acid at position 196 in human hypoxanthine phosphoribosyltransferase (HPRT) as investigated using site-directed mutagenesis (2008), Nucleosides Nucleotides Nucleic Acids, 27, 894-899.
[Biazus 2009] Biazus, G.; Schneider, C.Z.; Palma, M.S.; Basso, L.A.; Santos, D.S. Hypoxanthine-guanine phosphoribosyltransferase from Mycobacterium tuberculosis H37Rv: cloning, expression, and biochemical characterization (2009), Protein Expr. Purif., 66, 185-190.
[Gayathri 2008] Gayathri, P.; Sujay Subbayya, I.; Ashok, C.; Senthamizh Selvi, T.; Balaram, H.; Murthy, M. Crystal structure of a chimera of human and Plasmodium falciparum hypoxanthine guanine phosphoribosyltransferases provides insights into oligomerization (2008), Proteins, 73, 1010-1020.
[Baranowska-Bosiacka 2009] Baranowska-Bosiacka, I.; Dziedziejko, V.; Safranow, K.; Gutowska, I.; Marchlewicz, M.; Dolegowska, B.; Rac, M.E.; Wiszniewska, B.; Chlubek, D. Inhibition of erythrocyte phosphoribosyltransferases (APRT and HPRT) by Pb2+: a potential mechanism of lead toxicity (2009), Toxicology, 259, 77-83.
[Kanagawa 2010] Kanagawa, M.; Baba, S.; Ebihara, A.; Shinkai, A.; Hirotsu, K.; Mega, R.; Kim, K.; Kuramitsu, S.; Sampei, G.; Kawai, G. Structures of hypoxanthine-guanine phosphoribosyltransferase (TTHA0220) from Thermus thermophilus HB8 (2010), Acta Crystallogr. Sect. F, 66, 893-898.
[Hazleton 2012] Hazleton, K.Z.; Ho, M.C.; Cassera, M.B.; Clinch, K.; Crump, D.R.; Rosario, I.; Merino, E.F.; Almo, S.C.; Tyler, P.C.; Schramm, V.L. Acyclic immucillin phosphonates: second-generation inhibitors of Plasmodium falciparum hypoxanthine-guanine-xanthine phosphoribosyltransferase (2012), Chem. Biol., 19, 721-730.
[Mastrangelo 2012] Mastrangelo, L.; Kim, J.E.; Miyanohara, A.; Kang, T.H.; Friedmann, T. Purinergic signaling in human pluripotent stem cells is regulated by the housekeeping gene encoding hypoxanthine guanine phosphoribosyltransferase (2012), Proc. Natl. Acad. Sci. USA, 109, 3377-3382.
[Hansen 2014] Hansen, M.R.; Jensen, K.S.; Rasmussen, M.S.; Christoffersen, S.; Kadziola, A.; Jensen, K.F. Specificities and pH profiles of adenine and hypoxanthine-guanine-xanthine phosphoribosyltransferases (nucleotide synthases) of the thermoacidophile archaeon Sulfolobus solfataricus (2014), Extremophiles, 18, 179-187.
[Bowen 1996] Bowen, T.L.; Lin, W.C.; Whitman, W.B. Characterization of guanine and hypoxanthine phosphoribosyltransferases in Methanococcus voltae (1996), J. Bacteriol., 178, 2521-2526.
[Argyros 2011] Argyros, D.A.; Tripathi, S.A.; Barrett, T.F.; Rogers, S.R.; Feinberg, L.F.; Olson, D.G.; Foden, J.M.; Miller, B.B.; Lynd, L.R.; Hogsett, D.A.; Caiazza, N.C. High ethanol titers from cellulose by using metabolically engineered thermophilic, anaerobic microbes (2011), Appl. Environ. Microbiol., 77, 8288-8294.
[Clinch 2013] Clinch, K.; Crump, D.R.; Evans, G.B.; Hazleton, K.Z.; Mason, J.M.; Schramm, V.L.; Tyler, P.C. Acyclic phosph(on)ate inhibitors of Plasmodium falciparum hypoxanthine-guanine-xanthine phosphoribosyltransferase (2013), Bioorg. Med. Chem., 21, 5629-5646.
[Karnawat 2015] Karnawat, V.; Gogia, S.; Balaram, H.; Puranik, M. Differential distortion of purine substrates by human and Plasmodium falciparum hypoxanthine-guanine phosphoribosyltransferase to catalyse the formation of mononucleotides (2015), ChemPhysChem, 16, 2172-2181.
[Barjau Perez-Milicua 2015] Barjau Perez-Milicua, M.; Zenteno-Savin, T.; Crocker, D.E.; Gallo-Reynoso, J.P. Hypoxanthine-guanine phosphoribosyltransferase and inosine 5-monophosphate dehydrogenase activities in three mammalian species: aquatic (Mirounga angustirostris), semi-aquatic (Lontra longicaudis annectens) and terrestrial (Sus scrofa) (2015), Front. Physiol., 6, 212.
[Patel 2013] Patel, M.B.; Kumar, S.P.; Valand, N.N.; Jasrai, Y.T.; Menon, S.K. Synthesis and biological evaluation of cationic fullerene quinazolinone conjugates and their binding mode with modeled Mycobacterium tuberculosis hypoxanthine-guanine phosphoribosyltransferase enzyme (2013), J. Mol. Model., 19, 3201-3217.
[Zhang 2016] Zhang, N.; Gong, X.; Lu, M.; Chen, X.; Qin, X.; Ge, H. Crystal structures of Apo and GMP bound hypoxanthine-guanine phosphoribosyltransferase from Legionella pneumophila and the implications in gouty arthritis (2016), J. Struct. Biol., 194, 311-316.
[Roy 2015a] Roy, S.; Nagappa, L.K.; Prahladarao, V.S.; Balaram, H. Kinetic mechanism of Plasmodium falciparum hypoxanthine-guanine-xanthine phosphoribosyltransferase (2015), Mol. Biochem. Parasitol., 204, 111-120.
[Roy 2015b] Roy, S.; Karmakar, T.; Prahlada Rao, V.S.; Nagappa, L.K.; Balasubramanian, S.; Balaram, H. Slow ligand-induced conformational switch increases the catalytic rate in Plasmodium falciparum hypoxanthine guanine xanthine phosphoribosyltransferase (2015), Mol. Biosyst., 11, 1410-1424.
[Naesens 2013] Naesens, L.; Guddat, L.W.; Keough, D.T.; van Kuilenburg, A.B.; Meijer, J.; Vande Voorde, J.; Balzarini, J. Role of human hypoxanthine guanine phosphoribosyltransferase in activation of the antiviral agent T-705 (favipiravir) (2013), Mol. Pharmacol., 84, 615-629.
[Kang 2013] Kang, T.H.; Park, Y.; Bader, J.S.; Friedmann, T. The housekeeping gene hypoxanthine guanine phosphoribosyltransferase (HPRT) regulates multiple developmental and metabolic pathways of murine embryonic stem cell neuronal differentiation (2013), PLoS ONE, 8, e74967.
[Patta 2015] Patta, P.; Martinelli, L.; Rotta, M.; Abbadi, B.; Santos, D.; Basso, L. Mode of action of recombinant hypoxanthine-guanine phosphoribosyltransferase from Mycobacterium tuberculosis (2015), RSC Adv., 5, 74671-74683.
[Keough 2018] Keough, D.T.; Rejman, D.; Pohl, R.; Zbornikova, E.; Hockova, D.; Croll, T.; Edstein, M.D.; Birrell, G.W.; Chavchich, M.; Naesens, L.M.J.; Pierens, G.K.; Brereton, I.M.; Guddat, L.W. Design of Plasmodium vivax hypoxanthine-guanine phosphoribosyltransferase inhibitors as potential antimalarial therapeutics (2018), ACS Chem. Biol., 13, 82-90 .
[Fateev 2018] Fateev, I.V.; Sinitsina, E.V.; Bikanasova, A.U.; Kostromina, M.A.; Tuzova, E.S.; Esipova, L.V.; Muravyova, T.I.; Kayushin, A.L.; Konstantinova, I.D.; Esipov, R.S. Thermophilic phosphoribosyltransferases Thermus thermophilus HB27 in nucleotide synthesis (2018), Beilstein J. Org. Chem., 14, 3098-3105 .
[Ducati 2017] Ducati, R.G.; Firestone, R.S.; Schramm, V.L. Kinetic isotope effects and transition state structure for hypoxanthine-guanine-xanthine phosphoribosyltransferase from Plasmodium falciparum (2017), Biochemistry, 56, 6368-6376 .
[Valsecchi 2016] Valsecchi, W.M.; Cousido-Siah, A.; Defelipe, L.A.; Mitschler, A.; Podjarny, A.; Santos, J.; Delfino, J.M. The role of the C-terminal region on the oligomeric state and enzymatic activity of Trypanosoma cruzi hypoxanthine phosphoribosyl transferase (2016), Biochim. Biophys. Acta, 1864, 655-666 .
[Eng 2017] Eng, W.S.; Keough, D.T.; Hockova, D.; Winzor, D.J.; Guddat, L.W. Oligomeric state of hypoxanthine-guanine phosphoribosyltransferase from Mycobacterium tuberculosis (2017), Biochimie, 135, 6-14 .
[Opoku 2019] Opoku, F.; Govender, P.P.; Pooe, O.J.; Simelane, M.B.C. Evaluating iso-mukaadial acetate and ursolic acid acetate as Plasmodium falciparum hypoxanthine-guanine-xanthine phosphoribosyltransferase inhibitors (2019), Biomolecules, 9, 861 .
[Eng 2016] Eng, W.; Hockova, D.; Spacek, P.; Baszczynski, O.; Janeba, Z.; Naesens, L.; Keough, D.; Guddat, L. Crystal structures of acyclic nucleoside phosphonates in complex with Escherichia coli hypoxanthine phosphoribosyltransferase (2016), ChemistrySelect, 1, 6267-6276 .
[Acosta 2020] Acosta, J.; Del Arco, J.; Del Pozo, M.L.; Herrera-Tapias, B.; Clemente-Suarez, V.J.; Berenguer, J.; Hidalgo, A.; Fernandez-Lucas, J. Hypoxanthine-guanine phosphoribosyltransferase/adenylate kinase from Zobellia galactanivorans a bifunctional catalyst for the synthesis of nucleoside-5-mono-, di- and triphosphates (2020), Front. Bioeng. Biotechnol., 8, 677 .
[Lopez-Cruz 2016] Lopez-Cruz, R.I.; Crocker, D.E.; Gaxiola-Robles, R.; Bernal, J.A.; Real-Valle, R.A.; Lugo-Lugo, O.; Zenteno-Savin, T. Plasma hypoxanthine-guanine phosphoribosyl transferase activity in bottlenose dolphins contributes to avoiding accumulation of non-recyclable purines (2016), Front. Physiol., 7, 213 .
[Knejzlik 2020] Knejzlik, Z.; Herkommerova, K.; Hockova, D.; Pichova, I. Hypoxanthine-guanine phosphoribosyltransferase is dispensable for Mycobacterium smegmatis viability (2020), J. Bacteriol., 202, e00710-19 .
[Spacek 2017] Spacek, P.; Keough, D.T.; Chavchich, M.; Dracinsky, M.; Janeba, Z.; Naesens, L.; Edstein, M.D.; Guddat, L.W.; Hockova, D. Synthesis and evaluation of asymmetric acyclic nucleoside bisphosphonates as inhibitors of Plasmodium falciparum and human hypoxanthine-guanine-(xanthine) phosphoribosyltransferase (2017), J. Med. Chem., 60, 7539-7554 .
[Romanello 2019] Romanello, L.; Zeraik, A.E.; de Freitas Fernandes, A.; Torini, J.R.; Bird, L.E.; Nettleship, J.E.; Rada, H.; Reddivari, Y.; Owens, R.J.; Serrao, V.H.B.; DeMarco, R.; Brandao-Neto, J.; Pereira, H.D. In vitro and in vivo characterization of the multiple isoforms of Schistosoma mansoni hypoxanthine-guanine phosphoribosyltransferases (2019), Mol. Biochem. Parasitol., 229, 24-34 .
[Townsend 2018] Townsend, M.H.; Felsted, A.M.; Burrup, W.; Robison, R.A.; O'Neill, K.L. Examination of hypoxanthine guanine phosphoribosyltransferase as a biomarker for colorectal cancer patients (2018), Mol. Cell. Oncol., 5, e1481810 .
[Nguyen 2020] Nguyen, K.V.; Naviaux, R.K.; Nyhan, W.L. Lesch-Nyhan disease I. Construction of expression vectors for hypoxanthine-guanine phosphoribosyltransferase (HGprt) enzyme and amyloid precursor protein (APP) (2020), Nucleosides Nucleotides Nucleic Acids, 39, 905-922 .
[Roy 2016] Roy, S.; Karmakar, T.; Nagappa, L.K.; Prahlada Rao, V.S.; Balasubramanian, S.; Balaram, H. Role of W181 in modulating kinetic properties of Plasmodium falciparum hypoxanthine guanine xanthine phosphoribosyltransferase (2016), Proteins, 84, 1658-1669 .
[Teran 2016] Teran, D.; Hockova, D.; Cesnek, M.; Zikova, A.; Naesens, L.; Keough, D.T.; Guddat, L.W. Crystal structures and inhibition of Trypanosoma brucei hypoxanthine-guanine phosphoribosyltransferase (2016), Sci. Rep., 6, 35894 .
[Zhang 2023] Zhang, L.; Kiruba, G.S.M.; Lee, J.K. Gas-phase studies of hypoxanthine-guanine-(xanthine) phosphoribosyltransferase (HG(X)PRT) substrates (2023), J. Org. Chem., 88, 6816-6826.